N-(piperidin-1-yl)-1-(2,4-dichlorophenyl)-1,4-dihydro-6-methylindeno(1,2-c)pyrazole-3-carboxamide
Rattus norvegicus, Comparative Toxicogenomics Database, MeSH C553580

N-(piperidin-1-yl)-1-(2,4-dichlorophenyl)-1,4-dihydro-6-methylindeno(1,2-c)pyrazole-3-carboxamide results in increased expression of protein:
- Fos, Htr2a (PMID 22791651)
- Arrb2 (PMID 23174265)

N-(piperidin-1-yl)-1-(2,4-dichlorophenyl)-1,4-dihydro-6-methylindeno(1,2-c)pyrazole-3-carboxamide results in increased expression of mRNA:
- Arrb2 (PMID 23174265)
- Htr2a (PMID 22791651)

N-(piperidin-1-yl)-1-(2,4-dichlorophenyl)-1,4-dihydro-6-methylindeno(1,2-c)pyrazole-3-carboxamide affects the localization of protein modified form:
- Mapk1, Mapk3 (PMID 23151877)

Interactions in context:
- ARRB2 mutant form inhibits the reaction [N-(piperidin-1-yl)-1-(2,4-dichlorophenyl)-1,4-dihydro-6-methylindeno(1,2-c)pyrazole-3-carboxamide affects the localization of MAPK1 protein] (PMID 23174265)
- ARRB2 mutant form inhibits the reaction [N-(piperidin-1-yl)-1-(2,4-dichlorophenyl)-1,4-dihydro-6-methylindeno(1,2-c)pyrazole-3-carboxamide affects the localization of MAPK3 protein] (PMID 23174265)
- ARRB2 mutant form inhibits the reaction [N-(piperidin-1-yl)-1-(2,4-dichlorophenyl)-1,4-dihydro-6-methylindeno(1,2-c)pyrazole-3-carboxamide results in increased expression of HTR2A mRNA] (PMID 23174265)
- CNR2 mutant form inhibits the reaction [N-(piperidin-1-yl)-1-(2,4-dichlorophenyl)-1,4-dihydro-6-methylindeno(1,2-c)pyrazole-3-carboxamide results in increased expression of ARRB2 mRNA] (PMID 23174265)
- JTE 907 inhibits the reaction [N-(piperidin-1-yl)-1-(2,4-dichlorophenyl)-1,4-dihydro-6-methylindeno(1,2-c)pyrazole-3-carboxamide results in increased expression of ARRB2 mRNA] (PMID 23174265)
- PD 198306 inhibits the reaction [N-(piperidin-1-yl)-1-(2,4-dichlorophenyl)-1,4-dihydro-6-methylindeno(1,2-c)pyrazole-3-carboxamide results in increased expression of ARRB2 mRNA] (PMID 23174265)
- SR 11302 inhibits the reaction [N-(piperidin-1-yl)-1-(2,4-dichlorophenyl)-1,4-dihydro-6-methylindeno(1,2-c)pyrazole-3-carboxamide results in increased expression of ARRB2 mRNA] (PMID 23174265)
- PD 198306 inhibits the reaction [N-(piperidin-1-yl)-1-(2,4-dichlorophenyl)-1,4-dihydro-6-methylindeno(1,2-c)pyrazole-3-carboxamide results in increased expression of FOS protein] (PMID 22791651)
- Colforsin inhibits the reaction [N-(piperidin-1-yl)-1-(2,4-dichlorophenyl)-1,4-dihydro-6-methylindeno(1,2-c)pyrazole-3-carboxamide results in increased expression of HTR2A mRNA] (PMID 22791651)
- iodopravadoline inhibits the reaction [N-(piperidin-1-yl)-1-(2,4-dichlorophenyl)-1,4-dihydro-6-methylindeno(1,2-c)pyrazole-3-carboxamide results in increased expression of HTR2A mRNA] (PMID 22791651, 23151877)
- JTE 907 inhibits the reaction [N-(piperidin-1-yl)-1-(2,4-dichlorophenyl)-1,4-dihydro-6-methylindeno(1,2-c)pyrazole-3-carboxamide results in increased expression of HTR2A mRNA] (PMID 23151877)
- PD 198306 affects the reaction [N-(piperidin-1-yl)-1-(2,4-dichlorophenyl)-1,4-dihydro-6-methylindeno(1,2-c)pyrazole-3-carboxamide results in increased expression of HTR2A mRNA] (PMID 22791651)
- PD 198306 inhibits the reaction [N-(piperidin-1-yl)-1-(2,4-dichlorophenyl)-1,4-dihydro-6-methylindeno(1,2-c)pyrazole-3-carboxamide results in increased expression of HTR2A mRNA] (PMID 22791651, 23151877)
- PD 198306 inhibits the reaction [N-(piperidin-1-yl)-1-(2,4-dichlorophenyl)-1,4-dihydro-6-methylindeno(1,2-c)pyrazole-3-carboxamide results in increased expression of HTR2A protein] (PMID 23151877)
- Pertussis Toxin inhibits the reaction [N-(piperidin-1-yl)-1-(2,4-dichlorophenyl)-1,4-dihydro-6-methylindeno(1,2-c)pyrazole-3-carboxamide results in increased expression of HTR2A mRNA] (PMID 22791651)
- Pertussis Toxin inhibits the reaction [N-(piperidin-1-yl)-1-(2,4-dichlorophenyl)-1,4-dihydro-6-methylindeno(1,2-c)pyrazole-3-carboxamide results in increased expression of HTR2A protein] (PMID 22791651)
- Phorbol 12,13-Dibutyrate inhibits the reaction [N-(piperidin-1-yl)-1-(2,4-dichlorophenyl)-1,4-dihydro-6-methylindeno(1,2-c)pyrazole-3-carboxamide results in increased expression of HTR2A mRNA] (PMID 22791651)
- SR 11302 inhibits the reaction [N-(piperidin-1-yl)-1-(2,4-dichlorophenyl)-1,4-dihydro-6-methylindeno(1,2-c)pyrazole-3-carboxamide results in increased expression of HTR2A mRNA] (PMID 22791651)
- N-(piperidin-1-yl)-1-(2,4-dichlorophenyl)-1,4-dihydro-6-methylindeno(1,2-c)pyrazole-3-carboxamide promotes the reaction [N-(piperidin-1-yl)-1-(2,4-dichlorophenyl)-1,4-dihydro-6-methylindeno(1,2-c)pyrazole-3-carboxamide results in increased phosphorylation of and affects the localization of MAPK1 protein] (PMID 23151877)
- N-(piperidin-1-yl)-1-(2,4-dichlorophenyl)-1,4-dihydro-6-methylindeno(1,2-c)pyrazole-3-carboxamide results in increased phosphorylation of and affects the localization of MAPK1 protein (PMID 23151877, 23174265)
- PD 198306 inhibits the reaction [N-(piperidin-1-yl)-1-(2,4-dichlorophenyl)-1,4-dihydro-6-methylindeno(1,2-c)pyrazole-3-carboxamide affects the localization of MAPK1 protein modified form] (PMID 23151877)
- N-(piperidin-1-yl)-1-(2,4-dichlorophenyl)-1,4-dihydro-6-methylindeno(1,2-c)pyrazole-3-carboxamide promotes the reaction [N-(piperidin-1-yl)-1-(2,4-dichlorophenyl)-1,4-dihydro-6-methylindeno(1,2-c)pyrazole-3-carboxamide results in increased phosphorylation of and affects the localization of MAPK3 protein] (PMID 23151877)
- N-(piperidin-1-yl)-1-(2,4-dichlorophenyl)-1,4-dihydro-6-methylindeno(1,2-c)pyrazole-3-carboxamide results in increased phosphorylation of and affects the localization of MAPK3 protein (PMID 23151877, 23174265)
- PD 198306 inhibits the reaction [N-(piperidin-1-yl)-1-(2,4-dichlorophenyl)-1,4-dihydro-6-methylindeno(1,2-c)pyrazole-3-carboxamide affects the localization of MAPK3 protein modified form] (PMID 23151877)
